A KEGG ortholog group

Name of this ortholog: Capulavirus coat protein
KEGG ortholog K27017
